Curated chemical-gene interactions, Comparative Toxicogenomics Database (part 1 of 2)
Organism: Mus musculus

The compound results in increased expression of mRNA:
- Adra1a, Adrb1, Adrb2, Adrb3, Atf2, Atp2a1, Atp2a2, Camk2b, Ckb, Ckmt2, Mcu, Myh1, Myod1, Myog, Pparg, Prkaa1, Ryr1, Ryr2, Sirt1, Sln, Ucp2, Ucp3, Vdac2 (PMID 39800145)
- Epor, Gata1, Gypa, Hbb-b1, Klf1, Nfe2, Spi1 (PMID 17603282)
- Irs1, Ppara, Ppargc1a, Slc2a4, Trpv1 (PMID 19798065)
- Adipoq (PMID 17719033)
- Igf1 (PMID 17569567)
- Ptgs2 (PMID 20660715)
- Tac1 (PMID 21294877)

The compound results in increased expression of protein:
- Adra1a, Adrb2, Adrb3, Atp2a1, Atp2a2, Atp5f1b, Camk2b, Ckb, Ckmt2, mt-Co1, Mcu, Myog, Ndufb8, Pparg, Ppargc1a, Prkaca, Ryr1, Ryr2, Sdhb, Sirt1, Sln, Ucp2, Ucp3, Uqcrc2 (PMID 39800145)
- Abca1, Trpv1 (PMID 21908651)
- Tac1, Tacr1 (PMID 21294877)
- Adipoq (PMID 17295509)
- Epor (PMID 17603282)
- Fos (PMID 12110114)
- Igf1 (PMID 17307377)
- Ngf (PMID 10683199)
- Ptgs2 (PMID 20660715)
- Sst (PMID 19878665)
- Tnfrsf1a (PMID 19531269)

The compound results in decreased expression of mRNA:
- Ccl2, Il6, Ptgs2 (PMID 17719033)
- Mmp12, Tac1, Tacr1 (PMID 18441096)
- Adra2a, Trpv4 (PMID 39800145)
- Cd68, Tnf (PMID 19798065)
- Gpr132, Gpr4 (PMID 19602228)
- Ngf (PMID 10683199)

The compound results in decreased expression of protein:
- Ccl2, Il6, Ins1, Tnf (PMID 19798065)
- Cebpa, Lep, Pparg (PMID 17295509)
- Mmp12, Tacr1 (PMID 18441096)
- Bcl2 (PMID 15595419)
- Lrp1 (PMID 21908651)

The compound results in increased activity of protein:
- Bak1, Bax, Casp3 (PMID 17295509)
- Cebpb (PMID 21250977)
- Cftr (PMID 15155835)
- Trpv1 (PMID 12196566)

The compound affects the expression of mRNA:
- Adrb3, Atp2a1, Atp2a2, Trpv4 (PMID 39800145)
- Cyp1a1 (PMID 21250977)

The compound results in increased phosphorylation of protein:
- Atf2, Prkaa1 (PMID 39800145)
- Mapk1, Mapk3 (PMID 20383154)
- Prkaca (PMID 21908651)

The compound results in decreased expression of:
- Ifng, Il2, Il4, Il5 (PMID 17306834)

The compound results in increased secretion of protein:
- Adipoq (PMID 17719033)
- Calca (PMID 18987195)
- Tac1 (PMID 22062353)

The compound results in increased expression of:
- Bax, Cdkn1b, Trp53 (PMID 20069556)

The compound results in decreased secretion of protein:
- Ccl2, Il6, Tnf (PMID 17719033)

The compound results in increased localization of protein modified form:
- Mapk1, Mapk3 (PMID 12941468)

The compound results in increased activity of protein mutant form:
- Cftr (PMID 15155835)

The compound results in increased cleavage of protein:
- Parp1 (PMID 17295509)

The compound results in decreased activity of protein:
- Rela (PMID 17719033)

The compound results in increased expression of protein modified form:
- Sod2 (PMID 19129394)

The compound affects the expression of protein:
- Tac1 (PMID 18344596)

The compound results in increased secretion of protein alternative form:
- Tac1 (PMID 18845912)

The compound results in decreased activity of:
- Vegfa (PMID 14744780)

Interactions in context:
- 1,2-bis(2-aminophenoxy)ethane-N,N,N',N'-tetraacetic acid inhibits the reaction [the compound results in increased expression of ABCA1 protein] (PMID 21908651)
- ABCA1 results in increased susceptibility to the compound (PMID 21908651)
- APOE affects the reaction [the compound results in increased expression of ABCA1 protein] (PMID 21908651)
- [the compound results in increased expression of ABCA1 protein] which results in decreased uptake of Cholesterol (PMID 21908651)
- [the compound results in increased expression of ABCA1 protein] which results in increased secretion of Cholesterol (PMID 21908651)
- Cyclosporine affects the reaction [the compound results in increased expression of ABCA1 protein] (PMID 21908651)
- KT 5720 inhibits the reaction [the compound results in increased expression of ABCA1 protein] (PMID 21908651)
- TRPV1 gene mutant form inhibits the reaction [the compound results in increased expression of ABCA1 protein] (PMID 21908651)
- ADRA2A results in decreased susceptibility to the compound (PMID 15220790)
- [BRL 37344 co-treated with the compound] results in increased expression of ADRB3 protein (PMID 39800145)
- [N-(4-tert-butylphenyl)-4-(3-chloropyridin-2-yl)tetrahydropyrazine-1(2H)-carboxamide co-treated with the compound] results in decreased expression of ADRB3 protein (PMID 39800145)
- the compound inhibits the reaction [Methylcholanthrene results in increased activity of and results in increased localization of AHR protein] (PMID 21250977)
- EGFR gene mutant form inhibits the reaction [[Tetradecanoylphorbol Acetate co-treated with the compound] results in increased phosphorylation of AKT1 protein] (PMID 20660715)
- [Tetradecanoylphorbol Acetate co-treated with the compound] results in increased phosphorylation of AKT1 protein (PMID 20660715)
- APOE affects the reaction [the compound results in decreased expression of LRP1 protein] (PMID 21908651)
- the compound inhibits the reaction [[APOE affects the susceptibility to Dietary Fats] which affects the abundance of Cholesterol] (PMID 21908651)
- the compound inhibits the reaction [[APOE affects the susceptibility to Dietary Fats] which affects the abundance of Triglycerides] (PMID 21908651)
- AQP1 results in increased susceptibility to the compound (PMID 20018876)
- EGFR gene mutant form inhibits the reaction [[Tetradecanoylphorbol Acetate co-treated with the compound] results in increased expression of AREG mRNA] (PMID 20660715)
- [Tetradecanoylphorbol Acetate co-treated with the compound] results in increased expression of AREG mRNA (PMID 20660715)
- [BRL 37344 co-treated with the compound] results in increased expression of ATP2A1 protein (PMID 39800145)
- [BRL 37344 co-treated with the compound] results in increased expression of ATP2A2 protein (PMID 39800145)
- CALCA protein affects the reaction [the compound results in decreased susceptibility to Ethanol] (PMID 18054007)
- CALCA protein affects the reaction [the compound results in increased expression of IGF1 mRNA] (PMID 17569567)
- CALCA protein affects the reaction [the compound results in increased expression of IGF1 protein] (PMID 17569567)
- CALCA protein affects the reaction [TRPV1 protein results in increased susceptibility to the compound] (PMID 18203709)
- CALCA protein affects the susceptibility to the compound (PMID 18054007)
- [the compound co-treated with Ethanol] results in increased expression of CALCA protein (PMID 18054007)
- CNR1 protein affects the reaction [the compound results in increased secretion of CALCA protein] (PMID 18987195)
- rimabotulinumtoxinB inhibits the reaction [[the compound co-treated with Calcium] results in increased secretion of CALCA protein] (PMID 17666428)
- the compound inhibits the reaction [Benzo(a)pyrene results in decreased activity of CAT protein] (PMID 18338764)
- the compound inhibits the reaction [Benzo(a)pyrene results in decreased expression of CAT] (PMID 18023135)
- [the compound co-treated with CCK protein alternative form] results in increased expression of TAC1 protein (PMID 10683199)
- the compound inhibits the reaction [CCK protein alternative form results in decreased expression of NGF mRNA] (PMID 10683199)
- the compound promotes the reaction [CCK protein alternative form results in increased expression of NGF protein] (PMID 10683199)
- capsazepine inhibits the reaction [the compound results in decreased secretion of CCL2 protein] (PMID 19798065)
- Troglitazone promotes the reaction [the compound results in decreased secretion of CCL2 protein] (PMID 17719033)
- [the compound results in increased activity of CEBPB protein] inhibits the reaction [Methylcholanthrene results in increased expression of CYP1A1 mRNA] (PMID 21250977)
- [the compound results in increased activity of CEBPB protein] inhibits the reaction [Methylcholanthrene results in increased expression of CYP1A1 protein] (PMID 21250977)
- the compound inhibits the reaction [IFNG protein results in increased expression of CIITA mRNA] (PMID 19825429)
- [BRL 37344 co-treated with the compound] results in increased expression of CKMT2 protein (PMID 39800145)
- [N-(4-tert-butylphenyl)-4-(3-chloropyridin-2-yl)tetrahydropyrazine-1(2H)-carboxamide co-treated with the compound] results in decreased expression of CKMT2 protein (PMID 39800145)
- CNR1 protein affects the susceptibility to the compound (PMID 18987195)
- CYBB protein affects the reaction [TRPV1 protein results in increased susceptibility to the compound] (PMID 18203709)
- the compound affects the expression of and affects the activity of CYP1A1 protein (PMID 21250977)
- the compound inhibits the reaction [Benzo(a)pyrene results in increased expression of CYP1A1 protein] (PMID 19449198)
- the compound inhibits the reaction [Methylcholanthrene results in increased expression of CYP1A1 mRNA] (PMID 21250977)
- the compound inhibits the reaction [Methylcholanthrene results in increased expression of CYP1A1 protein] (PMID 21250977)
- AG 1879 inhibits the reaction [[Tetradecanoylphorbol Acetate co-treated with the compound] results in increased phosphorylation of EGFR protein] (PMID 20660715)
- EGFR gene mutant form inhibits the reaction [the compound promotes the reaction [Tetradecanoylphorbol Acetate results in increased expression of PTGS2 mRNA]] (PMID 20660715)
- EGFR gene mutant form inhibits the reaction [the compound promotes the reaction [Tetradecanoylphorbol Acetate results in increased expression of PTGS2 protein]] (PMID 20660715)
- EGFR gene mutant form inhibits the reaction [the compound results in increased expression of PTGS2 protein] (PMID 20660715)
- EGFR gene mutant form inhibits the reaction [[Tetradecanoylphorbol Acetate co-treated with the compound] results in increased phosphorylation of MAPK1 protein] (PMID 20660715)
- EGFR gene mutant form inhibits the reaction [[Tetradecanoylphorbol Acetate co-treated with the compound] results in increased phosphorylation of MAPK3 protein] (PMID 20660715)
- RTKI cpd inhibits the reaction [[Tetradecanoylphorbol Acetate co-treated with the compound] results in increased phosphorylation of EGFR protein] (PMID 20660715)
- [Tetradecanoylphorbol Acetate co-treated with the compound] results in increased phosphorylation of EGFR protein (PMID 20660715)
- the compound inhibits the reaction [Benzo(a)pyrene results in increased expression of ENO2 protein] (PMID 19449198)
- 1,2-bis(2-aminophenoxy)ethane N,N,N',N'-tetraacetic acid acetoxymethyl ester inhibits the reaction [[ENPP2 protein co-treated with the compound] results in increased abundance of lysophosphatidic acid] (PMID 19014389)
- 3-(2-methoxybenzylamino)-2-phenylpiperidine inhibits the reaction [[ENPP2 protein co-treated with the compound] results in increased abundance of lysophosphatidic acid] (PMID 19014389)
- arachidonyltrifluoromethane inhibits the reaction [[ENPP2 protein co-treated with the compound] results in increased abundance of lysophosphatidic acid] (PMID 19014389)
- bisindolylmaleimide I inhibits the reaction [[ENPP2 protein co-treated with the compound] results in increased abundance of lysophosphatidic acid] (PMID 19014389)
- [[the compound results in increased chemical synthesis of Lysophosphatidylcholines] which results in increased secretion of Lysophosphatidylcholines] promotes the reaction [ENPP2 results in increased chemical synthesis of lysophosphatidic acid] (PMID 19014389)
- Dizocilpine Maleate inhibits the reaction [[ENPP2 protein co-treated with the compound] results in increased abundance of lysophosphatidic acid] (PMID 19014389)
- [ENPP2 protein co-treated with the compound] results in increased abundance of lysophosphatidic acid (PMID 19014389)
- U 0126 inhibits the reaction [[ENPP2 protein co-treated with the compound] results in increased abundance of lysophosphatidic acid] (PMID 19014389)
- xestospongin C inhibits the reaction [[ENPP2 protein co-treated with the compound] results in increased abundance of lysophosphatidic acid] (PMID 19014389)
- the compound inhibits the reaction [Cyclophosphamide results in increased expression of FOS mRNA] (PMID 18093676)
- Dextran Sulfate promotes the reaction [the compound results in increased expression of FOS protein] (PMID 18687398)
- GHRL protein inhibits the reaction [the compound results in increased expression of FOS protein] (PMID 18202139)
- GRK6 mutant form promotes the reaction [Dextran Sulfate promotes the reaction [the compound results in increased expression of FOS protein]] (PMID 18687398)
- HTR1B protein inhibits the reaction [the compound results in increased expression of FOS protein] (PMID 12110114)
- HTR1D protein inhibits the reaction [the compound results in increased expression of FOS protein] (PMID 12110114)
- HTR1F protein inhibits the reaction [the compound results in increased expression of FOS protein] (PMID 12110114)
- LY 344864 inhibits the reaction [the compound results in increased expression of FOS protein] (PMID 12110114)
- Sumatriptan inhibits the reaction [the compound results in increased expression of FOS protein] (PMID 12110114)
- GAL protein results in decreased susceptibility to the compound (PMID 17999197)
- the compound inhibits the reaction [Deoxyglucose results in increased secretion of GCG protein] (PMID 1378463)
- the compound inhibits the reaction [Ethanol results in decreased expression of GPX1 mRNA] (PMID 18926900)
- the compound inhibits the reaction [Ethanol results in decreased expression of GPX4 mRNA] (PMID 18926900)
- GRK6 results in decreased susceptibility to the compound (PMID 18687398)
- the compound inhibits the reaction [Benzo(a)pyrene results in decreased activity of GSR protein] (PMID 18338764)
- the compound inhibits the reaction [Benzo(a)pyrene results in decreased expression of GSR] (PMID 18023135)
- the compound inhibits the reaction [IFNG protein results in increased expression of H2-AB1 mRNA] (PMID 19825429)
- the compound inhibits the reaction [Benzo(a)pyrene results in decreased activity of H6PD protein] (PMID 18338764)
- [Tetradecanoylphorbol Acetate co-treated with the compound] results in increased expression of HBEGF mRNA (PMID 20660715)
- the compound inhibits the reaction [IFNG protein results in increased abundance of Nitric Oxide] (PMID 14530214, 19825429)
- the compound inhibits the reaction [[IFNG protein results in increased abundance of Nitric Oxide] which results in increased expression of NOS2 protein] (PMID 14530214)
- the compound inhibits the reaction [IFNG results in increased activity of STAT1 protein] (PMID 14530214)
- the compound inhibits the reaction [IFNG results in increased expression of NOS2 protein] (PMID 14530214)
- Isoflavones promotes the reaction [the compound results in increased expression of IGF1 protein] (PMID 17569567)
- the compound promotes the reaction [lipopolysaccharide, E coli O55-B5 results in increased expression of IL10 protein] (PMID 19878665)
- TRPV1 gene mutant form inhibits the reaction [the compound promotes the reaction [lipopolysaccharide, E coli O55-B5 results in increased expression of IL10 protein]] (PMID 19878665)
- the compound inhibits the reaction [lipopolysaccharide, E coli O55-B5 results in increased expression of IL1B protein] (PMID 19878665)
- TRPV1 gene mutant form inhibits the reaction [the compound inhibits the reaction [lipopolysaccharide, E coli O55-B5 results in increased expression of IL1B protein]] (PMID 19878665)
- capsazepine inhibits the reaction [the compound results in decreased secretion of IL6 protein] (PMID 19798065)
- Troglitazone promotes the reaction [the compound results in decreased secretion of IL6 protein] (PMID 17719033)
- KNG1 protein alternative form affects the reaction [P2RY2 protein affects the susceptibility to the compound] (PMID 18343036)
- 1,2-bis(2-aminophenoxy)ethane-N,N,N',N'-tetraacetic acid inhibits the reaction [the compound results in decreased expression of LRP1 protein] (PMID 21908651)
- [the compound results in decreased expression of LRP1 protein] which results in decreased uptake of Cholesterol (PMID 21908651)
- [the compound results in decreased expression of LRP1 protein] which results in increased secretion of Cholesterol (PMID 21908651)
- Cyclosporine inhibits the reaction [the compound results in decreased expression of LRP1 protein] (PMID 21908651)
- KT 5720 inhibits the reaction [the compound results in decreased expression of LRP1 protein] (PMID 21908651)
- LRP1 results in decreased susceptibility to the compound (PMID 21908651)
- TRPV1 gene mutant form inhibits the reaction [the compound results in decreased expression of LRP1 protein] (PMID 21908651)
- 5S,12R,18R-trihydroxy-6Z,8E,10E,14Z,16E-eicosapentaenoic acid inhibits the reaction [the compound results in increased phosphorylation of MAPK1 protein] (PMID 20383154)
- AG 1879 inhibits the reaction [[Tetradecanoylphorbol Acetate co-treated with the compound] results in increased phosphorylation of MAPK1 protein] (PMID 20660715)
- the compound inhibits the reaction [Lipopolysaccharides results in increased activity of MAPK1 protein] (PMID 14530214)
- the compound results in increased activity of and results in increased phosphorylation of MAPK1 protein (PMID 12941468)
- the compound results in increased expression of and results in increased phosphorylation of MAPK1 protein (PMID 39800145)
- N-(2(R)-2-(hydroxamidocarbonylmethyl)-4-methylpentanoyl)-L-tryptophan methylamide inhibits the reaction [[Tetradecanoylphorbol Acetate co-treated with the compound] results in increased phosphorylation of MAPK1 protein] (PMID 20660715)
- RTKI cpd inhibits the reaction [[Tetradecanoylphorbol Acetate co-treated with the compound] results in increased phosphorylation of MAPK1 protein] (PMID 20660715)
- [Tetradecanoylphorbol Acetate co-treated with the compound] results in increased phosphorylation of MAPK1 protein (PMID 20660715)
- U 0126 inhibits the reaction [[Tetradecanoylphorbol Acetate co-treated with the compound] results in increased phosphorylation of MAPK1 protein] (PMID 20660715)
- 5S,12R,18R-trihydroxy-6Z,8E,10E,14Z,16E-eicosapentaenoic acid inhibits the reaction [the compound results in increased phosphorylation of MAPK3 protein] (PMID 20383154)
- AG 1879 inhibits the reaction [[Tetradecanoylphorbol Acetate co-treated with the compound] results in increased phosphorylation of MAPK3 protein] (PMID 20660715)
- the compound inhibits the reaction [Lipopolysaccharides results in increased activity of MAPK3 protein] (PMID 14530214)
- the compound results in increased activity of and results in increased phosphorylation of MAPK3 protein (PMID 12941468)
- the compound results in increased expression of and results in increased phosphorylation of MAPK3 protein (PMID 39800145)
- N-(2(R)-2-(hydroxamidocarbonylmethyl)-4-methylpentanoyl)-L-tryptophan methylamide inhibits the reaction [[Tetradecanoylphorbol Acetate co-treated with the compound] results in increased phosphorylation of MAPK3 protein] (PMID 20660715)
- RTKI cpd inhibits the reaction [[Tetradecanoylphorbol Acetate co-treated with the compound] results in increased phosphorylation of MAPK3 protein] (PMID 20660715)
- [Tetradecanoylphorbol Acetate co-treated with the compound] results in increased phosphorylation of MAPK3 protein (PMID 20660715)
- bisindolylmaleimide I inhibits the reaction [NGF results in increased susceptibility to the compound] (PMID 12815188)
- KN 62 inhibits the reaction [NGF results in increased susceptibility to the compound] (PMID 12815188)
- NGF protein results in increased susceptibility to the compound (PMID 17324588)

Compound: Capsaicin (MeSH D002211)
